7-deoxyloganate,[reduced NADPH---hemoprotein reductase]:oxygen oxidoreductase (7alpha-hydroxylating)
KEGG reaction R05832

Equation:
7-Deoxyloganate + [Reduced NADPH---hemoprotein reductase] + Oxygen <=> Loganate + [Oxidized NADPH---hemoprotein reductase] + H2O

Compounds:
* H2O (C00001, H2O)
* Oxygen (C00007, O2)
* Loganate (C01512, C16H24O10)
* [Reduced NADPH---hemoprotein reductase] (C03024)
* [Oxidized NADPH---hemoprotein reductase] (C03161)
* 7-Deoxyloganate (C11636, C16H24O9)

Substrate-product pairs:
* Loganate / 7-Deoxyloganate (RC00661)

Pathways:
* Monoterpenoid biosynthesis (map00902)
* Biosynthesis of secondary metabolites (map01110)

Enzymes:
* 7-deoxyloganate 7-hydroxylase (EC 1.14.14.85)

Orthologs:
* 7-deoxyloganate 7-hydroxylase (CYP72A224, K23276)

Cross-references:
* RHEA: 57579
